Purine metabolism in Homo sapiens
Subsystem of Cardiac mitochondrion model, a genome-scale metabolic model of Homo sapiens. It holds 1 reaction.
The model file names no subsystems; reactions are grouped by the subsystem or pathway that their identifiers have in BiGG, VMH, KEGG or MetaCyc, so a group may be only a fragment of its pathway.

- AMP C10H12N5O7P + ATP C10H12N5O13P3 <-> 2 ADP C10H12N5O10P2 in the mitochondrion. Adenylate kinase  mitochondrial (EC 2.7.4.3), no gene assigned.